Reaction: H+ + Deamino-NADH + Desmyoinositol mycothione <-> Nicotinamide hypoxanthine dinucleotide + 2 Desmyoinositol mycothiol (SABIO-RK)

Mycobacterium tuberculosis: mycothione reductase (EC 1.8.1.15), mtr (P9WHH3). Source: Expression, purification, and characterization of Mycobacterium tuberculosis mycothione reductase (PMID 10512639).
  H+ + Desmyoinositol mycothione + Deamino-NADH => Desmyoinositol mycothiol + Nicotinamide hypoxanthine dinucleotide; cofactor FAD; rate law Michaelis-Menten; recombinant; pH 7.6; Km(Deamino-NADH) 0.0002 ± 3e-05 M, concentration(Desmyoinositol mycothione) 0.0008 M